Curated chemical-gene interactions, Comparative Toxicogenomics Database
Organism: Solen grandis

The compound results in increased expression of mRNA:
- GSTS1 (PMID 22433574)

Compound: beta-1,3-glucan (MeSH C033363)
